Relations of Homo sapiens DERL3 in Comparative Toxicogenomics Database, through Pathway Commons
This database curates links between chemicals and genes. Its gene-to-gene pairs are inferred by rule, often only because both genes are linked to the same chemical, so the cited papers may not show a direct effect.

DERL3 has its expression controlled by TGFB1 [PMID 30165855].
DERL3 is affected by 17beta-estradiol [PMID 30165855]; 2,3,7,8-tetrachlorodibenzodioxine [PMID 22574217]; acrylamide [PMID 32763439]; aristolochic acid A [PMID 33212167]; benzo[a]pyrene [PMID 27901495, 30453624]; calcitriol [PMID 26485663]; copper(II) chloride [PMID 34921933]; gold molecular entity [PMID 34973136]; sunitinib [PMID 31533062]; tebuconazole [PMID 30458266]; triclosan [PMID 30510588]; tunicamycin [PMID 29453283]; valproic acid [PMID 29154799].